CLDN6
Organism: Homo sapiens
Protein name: Claudin-6

Ligands in cell-cell communication lists:
- CLDN19 (Claudin-19): listed by CellCall (via LIANA), Cellinker (via LIANA), NicheNet v2
- CD81 (CD81 antigen): listed by Cellinker (via LIANA)
- TJP1 (Tight junction protein 1): listed by Cellinker (via LIANA)
- TJP2 (Tight junction protein 2): listed by Cellinker (via LIANA)
- TJP3 (Tight junction protein ZO-3): listed by Cellinker (via LIANA)